# m-AAA protease complex
Organism: Saccharomyces cerevisiae S288C
Complex Portal accession: CPX-1654
Also called: m-AAA protease; YTA10-12 complex

Mitochondrial ATP-dependent protease, essential for the maintenance of cellular respiratory competence. Embedded in the inner membrane with the proteolytic domains facing the matrix. Membrane protein degradation requires the proteolytic activity of both subunits of the protease. Controls COX1 and COB pre-mRNA stability and splicing and is required for assembly of cytochrome c oxidase.

Properties: MW = 1000 kDa.

Gene Ontology: metalloendopeptidase activity (GO:0004222); ATP binding (GO:0005524); m-AAA complex (GO:0005745); protein catabolic process (GO:0030163); protein-containing complex assembly (GO:0065003); mitochondrial inner membrane (GO:0005743)

Components:
zinc(2+) (CHEBI:29105)
AFG3 (Mitochondrial inner membrane m-AAA protease component YTA10, UniProt P39925)
YTA12 (Mitochondrial inner membrane m-AAA protease component YTA12, UniProt P40341)

EC: 3.4.24
Evidence: physical interaction evidence used in manual assertion (ECO:0000353); intact:EBI-789426
References: PMID 11212342